Organism: Bacillus amyloliquefaciens FZB42
Source: RegPrecise 3
Regulator type: Transcription factor
Regulation mode: repressor
Size: 2 genes in 2 operons
Method: comparative genomics reconstruction; positions are relative to the first gene's start codon

Regulated operons:
- copA. Site: ATACCCCCTGGGGGTTT at -27 (score 5.4). Genes: copA (RBAM_030680): Copper-translocating P-type ATPase (EC 3.6.3.4).
- copZ. Site: ATACCCTACAGGGGTAT at -44 (score 5.9). Genes: copZ (RBAM_030690): Copper insertion chaperone and transporter component.

Regulon: CsoR regulon
Biological process: Copper resistance
Effector: Copper ion, (Cu+)
Regulator family: CsoR
Regulator locus tag: RBAM_030700
Regulog: CsoR - Bacillales
